Regulator: RELB (RELB proto-oncogene, NF-kB subunit)
Organism: Homo sapiens
Source: CollecTRI2 (part 4 of 7)
Regulator class: DNA-binding transcription factor
Content: signed links from curated resources and from text mining of abstracts (ExTRI2); counts in brackets are statements of an increase or a decrease

Activated targets, continued:
- MTDH: ExTRI2 (7 up, 1 down); PMID 29505090, 31054476, 19740331, 28927747, 30227879, 24855648, 26683226, 28404980
- MTHFR: ExTRI2; PMID 18065414, 16274753
- MTOR: ExTRI2 (5 up, 1 down); PMID 16857678, 26771918, 19435890, 32771559, 33289098, 34547324, 29367109
- MUC1: ExTRI2 (4 up, 1 down); PMID 20962044, 38036963, 28901525, 25331202, 29807357, 19706766, 36516884
- MUC16: ExTRI2 (5 up, 0 down); PMID 26918940, 33456530, 33056994
- MUC2: ExTRI2 (18 up, 0 down); PMID 24006894, 12686724, 12237307, 18765724, 30747230, 15665513, 18176092, 20198339 and 4 more
- MUC4: ExTRI2 (3 up, 0 down); PMID 36615255, 26010124
- MUC5AC: ExTRI2 (92 up, 4 down); PMID 19841186, 24487386, 29644902, 28024734, 19852193, 29604272, 34421304, 21229383 and 58 more
- MUC5B: ExTRI2 (17 up, 1 down); PMID 20935193, 24885580, 32724493, 30857636, 26057585, 18091336, 36615255, 26010124 and 2 more
- MUC6: ExTRI2 (2 up, 0 down); PMID 15979574
- MUC7: ExTRI2; PMID 16778149
- MUL1: ExTRI2 (2 up, 0 down); PMID 23835952, 36696895
- MVP: ExTRI2 (2 up, 0 down); PMID 22318991, 31044552
- MX1: ExTRI2 (5 up, 0 down); PMID 31520792, 22940568, 26906558, 32043302
- MYB: ExTRI2, TFactS (11 up, 3 down); PMID 10602492, 7706314, 23237561, 11585920, 35060345, 9362453, 11486019, 17659053
- MYC: ExTRI2, NTNU Curated (92 up, 13 down); PMID 16260626, 36273585, 31972002, 23776433, 8698809, 24302614, 14689584, 36712528 and 165 more
- MYCN: ExTRI2 (3 up, 0 down); PMID 24213573, 29581860, 20025076
- MYD88: ExTRI2 (7 up, 3 down); PMID 29375693, 20702415, 35652821, 31692058, 32179652, 19723087, 37917301, 29891112 and 5 more
- MYH7: ExTRI2 (2 up, 0 down); PMID 24855642
- MYLK: ExTRI2 (12 up, 0 down); PMID 31688605, 18363837, 21135124, 26287999, 16474009, 33826658, 16835238, 27983476 and 2 more
- MYLK3: ExTRI2 (9 up, 1 down); PMID 31354386, 37815169, 19131801, 25333338, 34251297, 22228679, 18390750, 33759516 and 3 more
- MYOC: ExTRI2 (2 up, 0 down); PMID 26396484
- MYOG: ExTRI2 (2 up, 1 down); PMID 28885620, 21130124, 15893971
- MYOZ2: ExTRI2; PMID 17341303
- NAB2: ExTRI2; PMID 23287717
- NAMPT: ExTRI2 (9 up, 3 down); PMID 16701870, 21694775, 21664630, 24459190, 23670349, 22186408
- NANOG: ExTRI2 (3 up, 0 down); PMID 25348805, 23437124, 34755264, 20882529, 32329191, 30606669
- NAPSB: ExTRI2; PMID 15163399
- NAT10: ExTRI2; PMID 36939377
- NCALD: ExTRI2; PMID 37770991
- NCAM1: ExTRI2 (2 up, 0 down); PMID 19091137, 12694399
- NCF1: ExTRI2 (6 up, 0 down); PMID 35244380, 18523147, 23527155, 17537988, 26116564, 26866925
- NCF2: ExTRI2 (2 up, 0 down); PMID 18523147, 17537988, 26116564
- NCR1: ExTRI2; PMID 19229052
- NCS1: ExTRI2 (3 up, 0 down); PMID 32239615
- NDRG2: ExTRI2 (2 up, 1 down); PMID 22138128, 31295529, 25823664
- NEAT1: ExTRI2 (4 up, 0 down); PMID 29788922, 29138341, 30362505
- NEDD4: ExTRI2 (3 up, 0 down); PMID 31690112, 16928772, 28128446
- NEK2: ExTRI2; PMID 35031599
- NEK7: ExTRI2; PMID 31787755
- NELFCD: ExTRI2; PMID 21502401
- NEU1: ExTRI2; PMID 32686743
- NEURL3: ExTRI2; PMID 35792897
- NFAT5: ExTRI2 (2 up, 0 down); PMID 28356704, 36068919, 24043824
- NFATC1: ExTRI2 (59 up, 2 down); PMID 25179582, 26420323, 34469786, 28088947, 17098490, 34566650, 15765185, 29698379 and 53 more
- NFATC4: ExTRI2; PMID 23518069
- NFE2L2 (NFE2 like bZIP transcription factor 2): ExTRI2 (16 up, 8 down); PMID 33461143, 28150717, 23077289, 20011043, 32745764, 30272289, 35186957, 34764818 and 18 more
- NFIA: ExTRI2; PMID 27994064
- NFKB1: ExTRI2 (25 up, 4 down); PMID 9417120, 11112449, 30828084, 1740105, 8454856, 9190210, 7884865, 8793106 and 30 more
- NFKB2: ExTRI2 (8 up, 2 down); PMID 20811049, 7541912, 32698440, 18398488, 22290873, 22624040, 33658823, 19723087 and 9 more
- NFKBIA: ExTRI2 (121 up, 43 down); PMID 10454561, 20696914, 11752219, 14585967, 8096091, 12393461, 8460169, 21734074 and 194 more
- NFKBIB (NFKB inhibitor beta): ExTRI2 (5 up, 0 down); PMID 16792530, 28195197, 15185841, 28448456, 15923614
- NFKBIE: ExTRI2 (3 up, 0 down); PMID 15722553, 16735576, 24798100, 9405619
- NFKBIZ: ExTRI2 (26 up, 1 down); PMID 12831461, 25876660, 30614571, 12565889, 30224457, 26711529, 15522867, 29938836 and 20 more
- NGB: ExTRI2 (5 up, 0 down); PMID 22239089, 30010125, 23190172
- NGF: ExTRI2 (19 up, 2 down); PMID 16549052, 9453564, 29844123, 25296021, 30260705, 20391021, 26668319, 30721702 and 7 more
- NGFR (nerve growth factor receptor): ExTRI2 (12 up, 0 down); PMID 26622576, 19570027, 27462428, 34755264, 18006062, 12221085, 27437725, 36273237
- NKILA: ExTRI2 (2 up, 0 down); PMID 29573243, 31639408, 34658787, 33979709, 25759022, 36463340, 33093650, 30144973 and 2 more
- NKRF: ExTRI2 (2 up, 0 down); PMID 28322300
- NKX2-1: ExTRI2; PMID 30186235
- NKX3-1: ExTRI2; PMID 26046794, 20388792
- NLRC5: ExTRI2 (3 up, 0 down); PMID 37738976, 25820389, 25919455
- NLRP1: ExTRI2 (9 up, 0 down); PMID 32922182, 37043073, 28092085, 30286036, 30560913
- NLRP12: ExTRI2; PMID 34956178
- NLRP2 (NLR family pyrin domain containing 2): ExTRI2 (4 up, 0 down); PMID 32283293, 18056399
- NLRP3: ExTRI2 (120 up, 14 down); PMID 22569257, 33019975, 36133743, 22295065, 26968633, 36974722, 23880858, 32582954 and 126 more
- NOD2: ExTRI2 (20 up, 0 down); PMID 20436512, 12194982, 25917637, 18092345, 35652821, 16757890, 25705128, 19260860 and 8 more
- NOLC1: ExTRI2 (2 up, 0 down); PMID 21266110, 33490086
- NORAD: ExTRI2; PMID 35412486
- NOS1: ExTRI2 (10 up, 0 down); PMID 17250678, 17082483, 18508038, 23811396, 33722737, 32823226, 29858554, 29361881 and 1 more
- NOS2: ExTRI2 (1247 up, 64 down); PMID 11506818, 22417974, 24744158, 23812491, 12553036, 27351326, 35597525, 26497740 and 1140 more
- NOS3 (nitric oxide synthase 3): ExTRI2 (23 up, 22 down); PMID 24769202, 32702443, 11996947, 23266106, 16157693, 17644577, 26603529, 30279269 and 27 more
- NOTCH1 (notch receptor 1): ExTRI2 (13 up, 2 down); PMID 24970818, 36593298, 28747631, 20814569, 37821650, 32489699, 23160004, 11279141 and 5 more
- NOTCH2: ExTRI2 (2 up, 0 down); PMID 23589286, 26018735, 20643108
- NOTCH3: ExTRI2 (2 up, 0 down); PMID 29751972
- NOX1: ExTRI2 (15 up, 1 down); PMID 20457132, 23071493, 33757467, 28363602, 18817866, 14978110, 30009828, 23731528 and 4 more
- NOX4 (NADPH oxidase 4): ExTRI2 (22 up, 1 down); PMID 26297216, 24946933, 22572850, 20457132, 33757467, 20622120, 25557278, 23306835 and 13 more
- NPC2: ExTRI2 (2 up, 0 down); PMID 30091016
- NPHS1: ExTRI2 (4 up, 2 down); PMID 21980157, 31638199, 29115406, 25411248, 28228401, 26160339
- NPPB (natriuretic peptide B): ExTRI2 (3 up, 0 down); PMID 21900689, 15837525, 37551283, 10587524
- NR3C2: ExTRI2 (2 up, 1 down); PMID 30769772, 36337050, 11097174
- NR4A1: ExTRI2 (5 up, 3 down); PMID 30821058, 20978184, 15024051, 25269081, 15964844, 32258036, 16339277, 31834999 and 1 more
- NR4A2: ExTRI2 (10 up, 0 down); PMID 22188298, 11884470, 22674155, 19923853, 27036119, 16339277
- NRCAM: ExTRI2; PMID 10828070
- NRF1: ExTRI2 (4 up, 0 down); PMID 20587593, 36738378, 29801148, 38023353
- NRG1: ExTRI2 (4 up, 0 down); PMID 18082154, 27918433, 37520965
- NRP2: ExTRI2 (2 up, 0 down); PMID 29671604, 37946610
- NTF3: ExTRI2 (3 up, 0 down); PMID 23185507, 31246323
- NTN1: ExTRI2 (11 up, 0 down); PMID 18692059, 20305387, 25824964, 19721007, 26393880, 33282228
- NTRK2: ExTRI2 (2 up, 0 down); PMID 32775002, 23185507
- NTSR1: ExTRI2; PMID 17947706
- NUAK2 (NUAK family kinase 2): ExTRI2; PMID 15345718
- NUP62: ExTRI2 (7 up, 0 down); PMID 28082672, 36581625, 27308507, 22264792, 28574503, 34488443, 9762895, 17395976 and 2 more
- OASL: ExTRI2; PMID 29959281
- ODAM: ExTRI2; PMID 34787682
- ODC1 (ornithine decarboxylase 1): ExTRI2 (3 up, 0 down); PMID 15240510, 33542926, 36061341, 22579641, 17234720
- OGA: ExTRI2; PMID 34384759
- OGDHL: ExTRI2; PMID 38174113
- OIP5: ExTRI2 (2 up, 0 down); PMID 37993335
- OLFM4: ExTRI2 (4 up, 1 down); PMID 19908244, 18764868, 20534456, 32996122, 29740203, 25400027, 33490652
- OLR1: ExTRI2 (35 up, 3 down); PMID 24615033, 25135647, 16484599, 30807932, 21544615, 15346645, 12829655, 27195769 and 21 more
- OPA1: ExTRI2 (2 up, 0 down); PMID 23453807, 32315597
- OPTN: ExTRI2 (7 up, 0 down); PMID 19340308, 23811275, 18485006
- OR5B21: ExTRI2; PMID 34917897
- ORAI1: ExTRI2 (19 up, 0 down); PMID 23846758, 30453283, 22110130, 29807219, 22031864, 22682960, 25849886, 30504710 and 5 more
- ORM1: ExTRI2 (2 up, 0 down); PMID 25264156, 31930291
- OSCAR: ExTRI2; PMID 23817038
- OSM (oncostatin M): ExTRI2 (3 up, 1 down); PMID 36829975, 35011361, 36903664, 35723323
- OXSR1: ExTRI2; PMID 35751788
- OXTR: ExTRI2 (8 up, 0 down); PMID 28049625, 16569740, 16888077, 24890751, 19282364
- P2RY12: ExTRI2 (2 up, 0 down); PMID 35241769, 34748820
- P4HA2: ExTRI2; PMID 31278071
- PACERR: ExTRI2; PMID 35136486, 31639408, 34658787, 33093650, 34410580
- PANX1: ExTRI2; PMID 32312847
- PANX3: ExTRI2; PMID 24917574
- PAPPA: ExTRI2 (3 up, 0 down); PMID 16269458, 22997483
- PARP1: ExTRI2 (10 up, 0 down); PMID 27791122, 20035051, 23652727, 30559256, 36414111, 35791892, 35049931, 22567084 and 3 more
- PAWR: ExTRI2 (2 up, 0 down); PMID 20186924, 24503536
- PAX6 (paired box 6): ExTRI2; PMID 26243725
- PAX7: ExTRI2; PMID 24084740
- PAX8: ExTRI2 (2 up, 0 down); PMID 29407436, 30186235
- PCDH7 (protocadherin 7): ExTRI2; PMID 12221085
- PCDHB17P: ExTRI2; PMID 34350110
- PCNA: ExTRI2 (5 up, 1 down); PMID 24133577, 26310932, 30074282, 19724678, 23559092, 26987391, 24522113, 26667450 and 3 more
- PCSK9: ExTRI2 (2 up, 1 down); PMID 31593224, 33760160, 26092101, 25490141, 35930089
- PDCD1: ExTRI2 (7 up, 0 down); PMID 35190830, 34488792, 26162855, 30396745, 36773295
- PDCD10: ExTRI2; PMID 20854465
- PDCD1LG2: ExTRI2 (4 up, 0 down); PMID 34957697, 26162855
- PDCD5: NTNU Curated; PMID 24343129
- PDE5A: ExTRI2; PMID 26108184
- PDGFA: ExTRI2 (5 up, 0 down); PMID 37756381, 10195928, 14573617, 22217202
- PDGFB: ExTRI2 (11 up, 0 down); PMID 22004089, 32078184, 11940383, 37756381, 15175554, 15735680, 11758217, 29627723 and 1 more
- PDGFD: ExTRI2; PMID 23187740
- PDGFRA: ExTRI2 (6 up, 0 down); PMID 19648113, 35365618, 20617572, 20583210
- PDGFRB: NTNU Curated; PMID 19763735
- PDLIM1: ExTRI2; PMID 33658823
- PDLIM2: ExTRI2; PMID 34713769
- PDLIM7: ExTRI2 (6 up, 2 down); PMID 19279104, 25396119, 19019967, 31265948, 9160892
- PDPK1: ExTRI2; PMID 28109078
- PDX1: ExTRI2; PMID 17299038
- PEA15: ExTRI2; PMID 11279141
- PECAM1: ExTRI2 (6 up, 3 down); PMID 18393821, 10640752, 16565384, 32724121, 21378024, 24522113, 11891271, 26667450 and 5 more
- PELI1: ExTRI2 (2 up, 0 down); PMID 20167875, 29860626, 36646143
- PENK: ExTRI2 (3 up, 0 down); PMID 11595755, 1990263
- PER2: ExTRI2; PMID 34481895
- PERP: ExTRI2; PMID 34649141
- PF4: ExTRI2; PMID 30267476
- PFKFB3: ExTRI2; PMID 30785217, 34804360
- PFKM: ExTRI2; PMID 32156725
- PFN1: ExTRI2; PMID 33039053
- PGF: ExTRI2 (4 up, 0 down); PMID 16164411, 18258238, 26167115, 23872401, 21264946, 32878300
- PGLYRP1: ExTRI2 (3 up, 0 down); PMID 18035491, 15839897
- PGLYRP2: ExTRI2; PMID 16714290
- PGP: ExTRI2 (34 up, 11 down); PMID 20813675, 29115482, 25478729, 27158936, 32203206, 33556581, 24530447, 29911380 and 32 more
- PHLPP1: ExTRI2 (2 up, 0 down); PMID 29940243
- PI3: ExTRI2 (3 up, 0 down); PMID 11472979, 33762327
- PID1: ExTRI2 (3 up, 0 down); PMID 23927930, 28400607
- PIGR: ExTRI2, TRRUST, DoRothEA_A (7 up, 0 down); PMID 15265917, 21451502
- PIK3CA: ExTRI2; PMID 37687774, 18335034, 29169370, 33400797
- PIK3CD: ExTRI2 (3 up, 0 down); PMID 34357463, 15501956, 36672142, 27182285
- PIM1 (Pim-1 proto-oncogene, serine/threonine kinase): ExTRI2 (7 up, 0 down); PMID 30809095, 36446848, 19895669, 36223640, 28193872, 11777968
- PIM2: ExTRI2 (5 up, 0 down); PMID 35802648, 21475253, 11279141, 32273474, 15342391, 15548703
- PIM3: ExTRI2; PMID 28833639
- PINK1 (PTEN induced kinase 1): ExTRI2 (7 up, 0 down); PMID 30250007, 25108683, 28580603, 25987559
- PIR: ExTRI2; PMID 21801495
- PITX3: ExTRI2; PMID 21900559
- PKM: ExTRI2 (8 up, 0 down); PMID 29351852, 23123196, 34499120, 26172294, 25778902, 30528714, 25748049, 29499942
- PKNOX1: ExTRI2 (2 up, 0 down); PMID 26453063
- PLA2G10 (phospholipase A2 group X): ExTRI2; PMID 15157676
- PLA2G1B: ExTRI2 (4 up, 0 down); PMID 20399900, 21520062, 14683686, 27852976, 20069553, 22791165
- PLA2G2A: ExTRI2 (2 up, 0 down); PMID 19850938, 22831644
- PLA2G4A: ExTRI2 (30 up, 0 down); PMID 20069553, 19280714, 26593914, 15358156, 21520062, 21702012, 27932980, 24616552 and 9 more
- PLA2G4C: NTNU Curated; PMID 22082005
- PLA2G6: ExTRI2; PMID 22791165
- PLA2G7: ExTRI2 (2 up, 0 down); PMID 25836672, 26018800, 32949605
- PLAG1: ExTRI2; PMID 20388792
- PLAU: ExTRI2 (109 up, 11 down); PMID 20204677, 23597113, 20502321, 17724468, 19818349, 17571974, 25672417, 12690099 and 90 more
- PLAUR: ExTRI2 (50 up, 2 down); PMID 27377703, 12244126, 29945448, 19818349, 22261521, 21081472, 19436306, 27654969 and 23 more
- PLCB2 (phospholipase C beta 2): ExTRI2; PMID 27465150
- PLCD1 (phospholipase C delta 1): ExTRI2 (2 up, 0 down); PMID 14550290
- PLCG1: ExTRI2; PMID 35367521
- PLCG2: ExTRI2; PMID 12466973, 32646046
- PLD1 (phospholipase D1): ExTRI2 (16 up, 0 down); PMID 20625243, 22890316, 20188462, 21867678, 23689131, 24103753, 18084005, 20473892
- PLD2: ExTRI2 (4 up, 0 down); PMID 33760140, 20188462, 18084005
- PLEK: ExTRI2 (2 up, 1 down); PMID 15047827, 12729920, 11319715
- PLIN1: ExTRI2 (2 up, 0 down); PMID 24219284, 17272828
- PLIN2: ExTRI2 (5 up, 0 down); PMID 23072373, 18854426, 26492950, 18037904
- PLK1: ExTRI2 (9 up, 2 down); PMID 21610149, 30642632, 23615397, 26292025, 17452529
- PLK3: ExTRI2 (2 up, 0 down); PMID 15671037
- PLOD1: ExTRI2; PMID 33420370
- PLPP3 (phospholipid phosphatase 3): ExTRI2 (2 up, 1 down); PMID 31362988, 35383201
- PLPPR4: ExTRI2; PMID 9781666, 11244505, 15185841
- PLXNB1: ExTRI2; PMID 37901456
- PMAIP1: ExTRI2 (8 up, 2 down); PMID 20195489, 22128299, 22090144, 20160496, 24857986, 16705740, 15044535, 27035859 and 1 more
- PML: ExTRI2 (2 up, 0 down); PMID 28515148
- PMP22: ExTRI2; PMID 32174796
- PNCK (pregnancy up-regulated nonubiquitous CaM kinase): ExTRI2; PMID 35535310
- PODXL: ExTRI2; PMID 35930100
- POLB: ExTRI2 (2 up, 0 down); PMID 19491276
- POMC: ExTRI2 (15 up, 4 down); PMID 14711817, 18715881, 19923853, 23370526, 16921546, 27090011, 20097762, 18329177 and 2 more
- PON1: ExTRI2 (7 up, 0 down); PMID 23791833, 22419429
- POSTN: ExTRI2 (3 up, 1 down); PMID 27920156, 32344006, 36610396
- POU1F1 (POU class 1 homeobox 1): ExTRI2 (2 up, 0 down); PMID 35443182, 38169564
- POU2AF1: ExTRI2 (3 up, 0 down); PMID 26361887, 23293002
- POU2F1: ExTRI2; PMID 31002917
- POU2F2: ExTRI2 (6 up, 0 down); PMID 9360945, 26361887, 23293002, 23241883, 16709832, 23989979, 18544347, 26019213 and 1 more
- POU3F1: ExTRI2; PMID 12514737
- POU5F1 (POU class 5 homeobox 1): ExTRI2 (7 up, 2 down); PMID 32311348, 34739324, 26381429, 23437124, 31871268, 20882529, 23388106, 28339079 and 1 more
- PPARGC1B: ExTRI2 (2 up, 1 down); PMID 27705798, 33423158, 22351927, 30423026
- PPBP (pro-platelet basic protein): ExTRI2; PMID 16687566
- PPIA: ExTRI2; PMID 36075565
- PPIF: ExTRI2; PMID 37949231
- PPM1D: ExTRI2 (7 up, 2 down); PMID 29367109, 20007970, 27207279, 22037577, 22201816, 34930892
- PPP1R13L: ExTRI2 (3 up, 0 down); PMID 20600029
- PPP1R14A: ExTRI2 (5 up, 0 down); PMID 23275439, 25031021
- PPP1R1A: ExTRI2; PMID 19477908
- PPP1R1B: ExTRI2 (4 up, 0 down); PMID 27590997, 27789656
- PPP3CA: ExTRI2 (4 up, 1 down); PMID 19950293, 22843790, 21711965, 30128877, 21055460, 15044484
- PRAP1: ExTRI2 (19 up, 2 down); PMID 18478929, 28323005, 18397859, 21383699, 24340014, 19165610, 20052673, 29107105 and 11 more
- PRDM1: ExTRI2 (11 up, 5 down); PMID 33109608, 19433448, 19737919, 31276767, 19915049, 23054396, 28878266, 18554885 and 5 more
- PRDM16: ExTRI2; PMID 28885620
- PRDM2: ExTRI2; PMID 20557878
- PRDX2: ExTRI2 (4 up, 0 down); PMID 21902453, 31536951
- PRDX5: ExTRI2; PMID 25748490
- PRF1: NTNU Curated (2 up, 0 down); PMID 12133954, 12700414
- PRKAB1 (protein kinase AMP-activated non-catalytic subunit beta 1): ExTRI2; PMID 20077420
- PRKCA: ExTRI2 (3 up, 0 down); PMID 30450849, 15914563, 25520937, 24730061, 22214923
- PRKCD: ExTRI2 (7 up, 2 down); PMID 22009151, 16483929, 17109817, 21307242, 30828084, 19782747, 12809676, 33815939
- PRKCQ: ExTRI2 (2 up, 0 down); PMID 35447530
- PRKD1: ExTRI2 (3 up, 0 down); PMID 26230914, 27649783
- PRL: ExTRI2 (2 up, 0 down); PMID 16254029, 12221085
- PRMT1 (protein arginine methyltransferase 1): ExTRI2; PMID 14557285, 26911452
- PRMT5: ExTRI2 (8 up, 0 down); PMID 28087667, 30941147, 31123343, 38156384, 34345285
- PRMT7: ExTRI2; PMID 35288557
- PROKR2 (prokineticin receptor 2): ExTRI2 (2 up, 0 down); PMID 21224062
- PROM1: ExTRI2 (6 up, 0 down); PMID 24572994, 26154152, 36184801, 27208741, 33576874, 29620292
- PROX1: ExTRI2 (4 up, 0 down); PMID 19901262, 21166921, 27203545
- PRPF40A: ExTRI2; PMID 9794404
- PRR13: ExTRI2; PMID 30478740
- PRRT2: ExTRI2 (2 up, 1 down); PMID 25990241, 15616014, 32646046, 24244864
- PRSS8: ExTRI2; PMID 15610243
- PSMB5: ExTRI2; PMID 36915576
- PSMB8: ExTRI2; PMID 27650182
- PSMB9: ExTRI2 (5 up, 0 down); PMID 18694960, 27650182, 22711534, 24116146, 7699330, 33572814
- PSMD4: ExTRI2; PMID 29899863
- PSMD5: ExTRI2; PMID 22921402
- PSME3: ExTRI2; PMID 26776519
- PTAFR (platelet activating factor receptor): ExTRI2 (8 up, 0 down); PMID 24612488, 9297561, 7802642, 11502209, 10403752, 36682417, 15576632, 11171098 and 1 more
- PTGDS: ExTRI2 (3 up, 0 down); PMID 22043816, 19094210
- PTGER3: ExTRI2 (2 up, 0 down); PMID 25333975, 36900191
- PTGES: ExTRI2 (21 up, 1 down); PMID 17928629, 12860389, 20546888, 20398340, 32094439, 29440395, 28711625, 23439561 and 11 more
- PTGFR: ExTRI2 (3 up, 0 down); PMID 16855208
- PTGS1 (prostaglandin-endoperoxide synthase 1): ExTRI2 (7 up, 1 down); PMID 22449386, 19864602, 10964107, 9893042, 9680006, 9520467, 12433922, 33658823
- PTGS2: ExTRI2 (1352 up, 88 down); PMID 16210649, 11506818, 17062574, 17482227, 19723090, 10684635, 12225989, 20717945 and 1337 more
- PTH: ExTRI2 (3 up, 0 down); PMID 33912936
- PTHLH: ExTRI2 (4 up, 0 down); PMID 22451941, 17554373, 23577181, 27040945, 15450387, 18089816
- PTK2: ExTRI2 (18 up, 2 down); PMID 20006625, 15157737, 24486402, 27573547, 21269258, 23318455, 22934705, 23533599 and 11 more
- PTK2B: ExTRI2; PMID 21343351
- PTN: ExTRI2; PMID 30497491
- PTPN1: ExTRI2 (9 up, 1 down); PMID 21483233, 23139353, 27984084, 22580159, 18281274, 24204775, 29890336, 23612372
- PTPN11: ExTRI2 (4 up, 0 down); PMID 28460481, 28729690, 36766855
- PTPN2: ExTRI2; PMID 21115548
- PTPN3: ExTRI2 (2 up, 0 down); PMID 33137650
- PTPRG: ExTRI2; PMID 29180649
- PTPRO: ExTRI2 (2 up, 0 down); PMID 24128416, 25034527, 31448453
- PTTG1: ExTRI2; PMID 24213573
- PTX3: ExTRI2 (25 up, 3 down); PMID 25797258, 22447522, 33617838, 30268796, 28489600, 18162608, 26644796, 35615145 and 17 more
- PVR: ExTRI2; PMID 23349877
- PYCARD: ExTRI2 (4 up, 0 down); PMID 16715133, 35714510, 30333752, 22295065
- PYY: ExTRI2; PMID 27405092
- QPCT: ExTRI2 (2 up, 0 down); PMID 23183267, 28739588, 31534544
- RAB10: ExTRI2; PMID 37313303
- RAC1: ExTRI2 (6 up, 0 down); PMID 27109029, 34906547, 35965500, 26476350, 30347077
- RACK1: ExTRI2 (4 up, 1 down); PMID 23905995, 14645685, 34621174, 23555900, 33311444, 30849478
- RAD51: ExTRI2; PMID 35689636, 25310191
- RAD51AP1: ExTRI2; PMID 37962862
- RAP1A: ExTRI2 (4 up, 0 down); PMID 29764501, 35288557
- RAP1B: ExTRI2; PMID 31877303
- RARA: ExTRI2; PMID 25886043
- RARG: ExTRI2; PMID 36387933
- RARRES2: ExTRI2; PMID 28931177
- RASAL2: ExTRI2; PMID 35134322
- RASGEF1B: ExTRI2 (3 up, 0 down); PMID 32866686
- RASSF5: ExTRI2; PMID 32690868, 26986513
- RB1: ExTRI2 (2 up, 0 down); PMID 20111699, 27553713
- RBBP4: ExTRI2; PMID 17244783
- RBM3: ExTRI2; PMID 33460967, 32972335
- RBPJ: ExTRI2; PMID 24892805
- RCAN1: ExTRI2 (4 up, 1 down); PMID 24359503, 35204088, 17641395, 34332425
- RCN1: ExTRI2; PMID 28319095
- REL: ExTRI2 (8 up, 2 down); PMID 21734074, 7935451, 11907233, 8241021, 25472883, 27649781, 29464041, 18334025 and 2 more
- RELA (RELA proto-oncogene, NF-kB subunit): ExTRI2 (51 up, 11 down); PMID 29044882, 27353028, 20651843, 21503108, 21540330, 30315268, 34764323, 24364112 and 88 more
- RELB: ExTRI2 (24 up, 2 down); PMID 20844054, 11753650, 27353028, 31510045, 20811049, 17369819, 28326081, 15035852 and 34 more
- REN: ExTRI2 (2 up, 2 down); PMID 15857826, 32213463, 26881238
- RET: ExTRI2; PMID 27432185
- RETNLB (resistin like beta): ExTRI2; PMID 33828480
- REXO2: ExTRI2; PMID 19502793, 34632498
- RGCC: ExTRI2; PMID 26134570
- RGS16 (regulator of G protein signaling 16): ExTRI2; PMID 11279141
- RGS4: ExTRI2 (6 up, 0 down); PMID 18260825, 22545125, 19369446, 19945517
- RHOA: ExTRI2 (9 up, 0 down); PMID 19602845, 20006706, 29377108, 30848088, 16402387, 29091886, 20410611, 29390073
- RHOB: ExTRI2 (2 up, 0 down); PMID 22227305, 22869204, 34557203
- RHOG: ExTRI2 (2 up, 0 down); PMID 31148579
- RICTOR: ExTRI2 (2 up, 0 down); PMID 26500094
- RIGI: ExTRI2 (5 up, 0 down); PMID 30341420, 35891444, 29474875, 35242239, 28077651, 35748353
- RIPK1: ExTRI2 (6 up, 0 down); PMID 26453509, 32605153, 35772362, 32961826, 27110557, 34071938, 28628031, 11551959 and 2 more
- RIPK2: ExTRI2 (6 up, 0 down); PMID 23918989, 19693652, 37914353, 32561685, 11551959
- RIPK3: ExTRI2 (2 up, 0 down); PMID 34498705, 37449717, 34153072
- RNASE3: ExTRI2; PMID 17332440
- RNASE7: ExTRI2; PMID 21048787
- RNF115: ExTRI2; PMID 28122985
- RNF126: ExTRI2; PMID 36563124
- RNF145: ExTRI2; PMID 35365168
- RNF183: ExTRI2 (2 up, 1 down); PMID 35715412, 35121737
- RNF2: ExTRI2; PMID 34120140
- RNF31: ExTRI2 (2 up, 0 down); PMID 32123171, 20614026, 24634492
- RNLS (renalase, FAD dependent amine oxidase): ExTRI2 (5 up, 0 down); PMID 33338501, 27333047, 25171187
- RO60: ExTRI2; PMID 35909659
- ROBO4: ExTRI2 (2 up, 0 down); PMID 32238717, 28381804
- ROCK1: ExTRI2; PMID 24357726, 31002128
- ROCK2: ExTRI2 (5 up, 0 down); PMID 29269245, 15276023, 26268439
- ROR1: ExTRI2 (3 up, 0 down); PMID 29292499, 28790171, 31992855
- ROR2: ExTRI2; PMID 34542891
- RPA2: ExTRI2; PMID 28007956
- RPL6: ExTRI2 (4 up, 0 down); PMID 12031506
- RPS6KA1 (ribosomal protein S6 kinase A1): ExTRI2; PMID 21420233
- RPS6KA4: ExTRI2 (2 up, 0 down); PMID 23599020
- RPS6KA5: ExTRI2 (3 up, 0 down); PMID 22312446, 22733812, 21420233
- RRAS: ExTRI2; PMID 11279141
- RSAD2: ExTRI2 (2 up, 0 down); PMID 16982913, 23804715
- RUNX3: ExTRI2 (3 up, 0 down); PMID 27793801, 26643317
- S100A1: ExTRI2 (2 up, 0 down); PMID 35019713, 31885098
- S100A10: ExTRI2; PMID 22069124
- S100A16 (S100 calcium binding protein A16): ExTRI2; PMID 33921267
- S100A4: ExTRI2 (4 up, 0 down); PMID 21629247, 26079064, 35805957, 23383075, 9030539
- S100A6: ExTRI2 (7 up, 2 down); PMID 12859951, 18753141, 37670392, 18714402, 20111699, 22047608
- S100A7: ExTRI2; PMID 31775025, 23618129, 25622979
- S100A7A: ExTRI2; PMID 36982421
- S100A8: ExTRI2 (5 up, 0 down); PMID 28771806, 19670424, 31885098, 33002420, 27786310, 18497950, 35805957, 30041677
- S100A9: ExTRI2 (5 up, 0 down); PMID 19670424, 29795379, 28771806, 29764904, 17101129
- S100B: ExTRI2; PMID 28885620
- S100P: ExTRI2 (2 up, 0 down); PMID 27784747
- S1PR1 (sphingosine-1-phosphate receptor 1): ExTRI2 (3 up, 0 down); PMID 23273921, 24210073, 30304001, 35173110
- SAA1: ExTRI2 (8 up, 0 down); PMID 28458624, 28941781, 11278660, 18175929, 31060494, 23391827, 2157987, 30728901 and 1 more
- SAA2: ExTRI2 (3 up, 0 down); PMID 9570146, 18175929, 15812237, 20040578
